This figure illustrates the vascular endothelial growth factor (VEGF) signaling pathways involved in angiogenesis, lymphangiogenesis, and cell proliferation
VEGF and Neurotrophins Interaction in the Retinal Neurovascular Unit Homeostasis: A Target for Ocular Disease Treatment and Management. Annamaria Di Criscio, et al. Pharm Res. 2026 Mar 11;43(3). PMC13076454, F3

This figure illustrates the vascular endothelial growth factor (VEGF) signaling pathways involved in angiogenesis, lymphangiogenesis, and cell proliferation. VEGF ligands (PlGF, VEGF-B, VEGF-A, VEGF-C, VEGF-D, and VEGF-E) bind to their respective receptors VEGFR-1, VEGFR-2, and VEGFR-3, triggering distinct downstream signaling cascades. VEGFR-1 primarily activates the PI3K–AKT–mTOR pathway, promoting cell survival and modulating vascular permeability. VEGFR-2, the main mediator of angiogenesis, activates PLCγ, leading to IP3 and DAG production, calcium mobilization, and PKC activation, which contribute to endothelial cell migration, proliferation, and neovascular formation. Activation of the Ras–Raf–MEK–MAPK pathway further promotes cell proliferation. Cross-talk with VE-cadherin, Src, and RAC is also shown, highlighting additional regulation of endothelial junctions and vascular dynamics. VEGFR-3 is primarily activated by VEGF-C and VEGF-D, driving lymphangiogenesis through similar downstream pathways. This figure is adapted and modified from the publication of Nayarisseri, A., et al. “Potential inhibitors of VEGFR1, VEGFR2, and VEGFR3 developed through Deep Learning for the treatment of Cervical Cancer”. Sci Rep 14, 13,251 (2024). https://doi.org/10.1038/s41598-024–63762-w. Licensed under Creative Commons Attribution 4.0 International (CC BY 4.0)

Candidate Homo sapiens genes, from OCR of the figure and alias matching: PIGF, VEGFB, VEGFA, SRC, CDH5, VAV2, VEGFC, VEGFD, MTOR
